Pathway figure: Tripartite Motif-containing 22 Is Involved in TLR3-mediated Inflammatory Pathway in Rheumatoid Fibroblast-like Synoviocytes
Paper: Tripartite Motif-containing 22 Is Involved in TLR3-mediated Inflammatory Pathway in Rheumatoid Fibroblast-like Synoviocytes. KAIRO WADA, et al. In Vivo. 2025;39(6). PMC12588199, F6
Text mining of the figure suggests these Homo sapiens genes: TLR3, TRIM22, CCL5

Caption: Proposed pathway of toll-like receptor 3 (TLR3) activation by polyinosinic:polycytidylic acid (poly I:C), leading to the expression of tripartite motif-containing 22 (TRIM22) and C-C motif chemokine ligand 5 (CCL5) in rheumatoid fibroblast-like synoviocytes (RFLS). In RFLS, poly I:C induces TRIM22 expression, a process involving interferon β (IFNB) induction and nuclear factor kappa B (NF-κB) activation. TRIM22 positively regulates CCL5 expression and enhances IFN-β expression through a positive feedback loop. CCL5 upregulation may subsequently promote leukocyte chemotaxis, leading to synovial inflammation. Therefore, TRIM22 may contribute to rheumatoid synovial inflammation, at least in part, by enhancing TLR3-mediated CCL5 expression
